# Cephalexin Drug Metabolism Action Pathway (SMP0143016, PW144684)

Organism: Homo sapiens
Category: Metabolite Pathway / Drug Action

## Compounds and other labels in the diagram
Cephalexin